Relations of Homo sapiens LINC00534 in Comparative Toxicogenomics Database, through Pathway Commons

LINC00534 is affected by aflatoxin B1 [PMID 30157460].